EC 3.1.3.48: protein-tyrosine-phosphatase (BRENDA) (part 16 of 26)
Reaction: [a protein]-tyrosine phosphate + H2O = [a protein]-tyrosine + phosphate
Purification in Homo sapiens: recombinant protein expressed Escherichia coli [Romsicki 2003a]; Q-15 ion-exchange resin chromatography [Evdokimov 2006]; Q-Sepharose clumn chromatography [Jeong 2006a]; Ni2+-Sepharose affinity HiTrap HP column chromatography, Superdex 200 16/60 gel filtration, DEAE-cellulose resin chromatography, and HiTrapQ column chromatography [Eswaran 2006b]; His-bind resin chromatography [Nascimento 2006]; POROS 20SP column chromatography and Source 30Q column chromatography [Picha 2007]; nickel-affinity chromatography, Q-Sepharose chromatography and gel filtration [Jeong 2006b]; glutathione affinity column chromatography, Source 15Q column chromatography, and Superdex 200 gel filtration [Chen 2007]; using glutathione Sepharose 4B beads [Zhang 2007]; CM-Sepharose column chromatography [Kim 2007]; HisTrap HP column chromatography and Superdex 75 gel filtration [Critton 2008]; using nickel chelated discs [Zhang 2008a]; protein G-Sepharose chromatography [Carlucci 2008]; protein G-Sepharose column chromatography [Allsup 2008]; recombinant His6-tagged enzyme from Escherichia coli [Zhang 2008c]; recombinant His-tagged enzyme from Escherichia coli strain BL21(DE3) by nickel affinity chromatography, tag cleavage by thrombin, and gel filtration [Jung 2010]; recombinant wild-type and mutant PTEN from Spodoptera fruiperda Sf9 cells by anion exchange chromatography [Chia 2010]; recombinant enzyme SHP-1 from Escherichia coli strain BL21 (DE3) by ion exchange chromatography and affinity chromataography on L-histidyldiazobenzylphosphonic acid, and dialysis [Wang 2011]; glutathione Sepharose column chromatography [Tanase 2010]; recombinant wild-type and mutant TEV protease-cleavable, N-terminally His6-tagged maltose-binding protein-PTPepsilon D1 and D2 fusion proteins from Escherichia coli strain Rosetta 2 (DE3) by nickel affinity chromatography, ultrafiltration, and cleavage of the tag/fusion protein, followed by gel filtration and ultrafiltration [Lountos 2018]; recombinant His-tagged enzyme from Escherichia coli strain BL21(DE3) by nickel affinity chromatography [Srinivasan 2016]; recombinant His-tagged wild-type and mutant enzymes from Escherichia coli strain BL21(DE3) by nickel affinity chromatography [Hjortness 2018]; recombinant thioredoxin-fused insulinoma associated protein tyrosine phosphatase 2 (IA-2) from Escherichia coli strains GI698 and GI724 by phenylarsine oxide-resin affinity chromatography [Guerra 2016]; recombinant wild-type and mutant GST-tagged enzymes from Escherichia coli by glutathione affinity chromatography [Li 2018]
Purification in Homo sapiens: recombinant isolated His6-tagged intracellular catalytic domain of PTP-oc 6.8fold from Escherichia coli strain BL21(DE3) by nickel affinity chromatography [Jiang 2015]
Application in Homo sapiens: medicine (role of enzyme in angiogenesis and signaling, overexpression of enzyme decreases proliferation by 60% in human umbilical vein endothelial cells but not in smooth muscle cells or fibroblasts) [Thompson 2001]; medicine (overview on implications with human diseases and as therapeutic targets) [Zhang 2001]; medicine (transgenic mice overexpressing enzyme in muscle at levels similar to those observed in insulin-resistant humans. Insulin-stimulated insulin receptor tyrosyl phosphorylation and phosphatidylinositol 3'-kinase activity are impaired by 35% and 40-60% resp. Whole body glucose disposal and muscle glucose uptake are decreased by 40-50%) [Zabolotny 2004]; medicine (the PTPB1 inhibitor JTT-551 improves glucose metabolism by enhancement of insulin signalling and can be useful in the treatment of type 2 diabetes mellitus) [Fukuda 2010]; drug development (the enzyme is a target for inhibitor design) [Brandao 2010]; drug development (PTP1B is a target for drug development in treatment of type II diabetes and obesity) [Na 2009]; drug development (MptpB is a promising target for development of anti-tuberculosis drugs) [Zhao 2010]; diagnostics (decreased PTPN12 protein level is associated with poor prognosis of several types of cancers) [Li 2018]
Names used in Homo sapiens: PTPP [Boivin 1986]; PTP-phosphatase [Roome 1988]; LMW-PTP [Modesti 1998, Tabernero 2008, Forghieri 2009, Maccari 2009]; PTPMEG [Gu 1996]; IAR [Cui 1996]; islet cell antigen-related PTP [Cui 1996]; PTPgamma [Sorio 1995]; phosphotyrosine phosphatase 1B [Hoppe 1994]; HPTPbeta [Harder 1994]; PTPB1 [Pedersen 2004, Maccari 2009, Dao 2009]; PTPH1 [Pedersen 2004, Zhang 2008a, Hendriks 2008, Chen 2015]; PTP-1B [Romsicki 2003b, Picha 2007, Forghieri 2009]; SHP-1 [Yang 2003, Lin 2004, Korporaal 2009, Rodriguez-Ubreva 2010, Ren 2011, Wang 2011, Bishop 2016]; PTP-MEG2 [Qi 2002]; PTP1B [Shim 2005, Zabolotny 2004, Evdokimov 2006, Eswaran 2006b, Ferreira 2006, Seiner 2007, Zhang 2008a, Zhang 2008b, Bhattacharya 2008, Hendriks 2008, Kakazu 2008, Lawrence 2008, Thuong 2008, Ishino 2008, Choi 2009, Gopishetty 2008, Kwon 2008, Hellmuth 2008, Yoon 2009, Seo 2009b, Qiu 2009, Fukuda 2010, Brandao 2010, Yuan 2009, Fang 2008]; PTP1B [Na 2009, Krishnamurthy 2008, Ren 2011, Liu 2011, Ferrari 2011, Meng 2013, He 2012, Wang 2014, Zhi 2014, Bellomo 2014, Yin 2014, Uddin 2014, Li 2014, Bakke 2015, Hjortness 2018, Hengge 2015, Zhang 2018, Peti 2015, Korntner 2018, Abdjul 2018, Ottana 2017, Hon 2017, Sarabia-Sanchez 2017, Chen 2015]; Receptor-type protein-tyrosine phosphatase-kappa [Xu 2005]; PTPN22 [Wu 2006, Hendriks 2008]; PRL-3 [Rouleau 2006, Forte 2008]; receptor protein tyrosine phosphatase {kappa} [Eswaran 2006a]; RPTPkappa [Eswaran 2006a, Hendriks 2008]; HPTPbeta-CD [Evdokimov 2006]; protein tyrosine phosphatase beta [Evdokimov 2006]; PTPbeta [Evdokimov 2006, Maccari 2009]; DSP18 [Jeong 2006a]; dual-specificity protein tyrosine phosphatase 18 [Jeong 2006a]; protein tyrosine phosphatase [Eswaran 2006b, Forte 2008, Ferreira 2006, Kim 2007, Zhang 2008a, Hendriks 2008, Tabernero 2008, Xu 2008, Lawrence 2008, Kunnumakkara 2009, Chabot 2009, Hellmuth 2008, Boivin 2008, Zhang 2008c, Forghieri 2009, Krishnamurthy 2008, Price 2009, Xi 2008, Bae 2009, Rodriguez-Ubreva 2010, Ren 2011, Chia 2010, Chen 2010, Wang 2011, Harris 2013]; protein tyrosine phosphatase [Meng 2013, Bishop 2016, Srinivasan 2016, Hjortness 2018, Hengge 2015, Zhang 2018, Peti 2015, Korntner 2018, Ge 2016, Parker 2015, Chen 2015]; PTPN5 [Eswaran 2006b, Hendriks 2008, Ge 2016]; PTPN7 [Eswaran 2006b, Hendriks 2008]; PTPRR [Eswaran 2006b, Hendriks 2008, Srinivasan 2016]; STEP [Eswaran 2006b, Hendriks 2008, Ge 2016]; striatal-enriched PTP [Eswaran 2006b]; Cdc25 phosphatase [Rudolph 2007]; Cdc25A [Rudolph 2007, Ferreira 2006]

References:
[Boivin 1986] Boivin, P.; Galand, C. The human red cell acid phosphatase is a phosphotyrosine protein phosphatase which dephosphorylates the membrane protein band 3 (1986), Biochem. Biophys. Res. Commun., 134, 557-564.
[Roome 1988] Roome, J.; O'Hare, T.; Pilch, P.F.; Brautigan, D.L. Protein phosphotyrosine phosphatase purified from the particulate fraction of human placenta dephosphorylates insulin and growth-factor receptors (1988), Biochem. J., 256, 493-500.
[Modesti 1998] Modesti, A.; Marzocchini, R.; Raugei, G.; Chiti, F.; Sereni, A.; Magherini, F.; Ramponi, G. Cloning, expression and characterization of new human low Mr phosphotyrosine protein phosphatase originating by alternative splicing (1998), FEBS Lett., 431, 111-115.
[Gu 1996] Gu, M.; Majerus, P.W. The properties of the protein tyrosine phosphatase PTPMEG (1996), J. Biol. Chem., 271, 27751-27759.
[Cui 1996] Cui, L.; Yu, W.P.; DeAizpurua, H.J.; Schmidli, R.S.; Pallen, C.J. Cloning and characterization of islet cell antigen-related protein-tyrosine phosphatase (PTP), a novel receptor-like PTP and autoantigen in insulin-dependent diabetis (1996), J. Biol. Chem., 271, 24817-24823.
[Sorio 1995] Sorio, C.; Mendrola, J.; Lou, Z.; LaForgia, S.; Croce, C.M.; Huebner, K. Characterization of the receptor protein tyrosine phosphatase gene product PTPgamma: binding and activation by triphosphorylated nucleotides (1995), Cancer Res., 55, 4855-4864.
[Hoppe 1994] Hoppe, E.; Berne, P.F.; Stock, D.; Rasmussen, J.S.; Moller, N.P.H. Expression, purification and crystallization of human phosphotyrosine phosphatase 1B (1994), Eur. J. Biochem., 223, 1069-1077.
[Harder 1994] Harder, K.W.; Owen, P.; Wong, L.K.H.; Aebersold, R.; Clark-Lewis, I.; Jirik, F.R. Characterization and kinetic analysis of the intracellular domain of human protein tyrosine phosphatase beta (HPTPbeta) using synthetic phosphopeptides (1994), Biochem. J., 298, 395-401.
[Thompson 2001] Thompson, L.J.; Jiang, J.; Madamanchi, N.; Runge, M.S.; Patterson, C. PTP-epsilon, a tyrosine phosphatase expressed in endothelium, negatively regulates endothelial cell proliferation (2001), Am. J. Physiol., 281, H396-H403.
[Romsicki 2003a] Romsicki, Y.; Kennedy, B.P.; Asante-Appiah, E. Purification and characterization of T cell protein tyrosine phosphatase reveals significant functional homology to protein tyrosine phosphatase-1B (2003), Arch. Biochem. Biophys., 414, 40-50.
[Pedersen 2004] Pedersen, A.K.; Guo, X.L.; Moller, K.B.; Peters, G.H.; Andersen, H.S.; Kastrup, J.S.; Mortensen, S.B.; Iversen, L.F.; Zhang, Z.Y.; Moller, N.P.H. Residue 182 influences the second step of protein-tyrosine phosphatase-mediated catalysis (2004), Biochem. J., 378, 421-433.
[Zhang 2001] Zhang, Z.Y. Protein tyrosine phosphatases: prospects for therapeutics (2001), Curr. Opin. Chem. Biol., 5, 416-423.
[Romsicki 2003b] Romsicki, Y.; Scapin, G.; Beaulieu-Audy, V.; Patel, S.; Becker, J.W.; Kennedy, B.P.; Asante-Appiah, E. Functional characterization and crystal structure of the C215D mutant of protein-tyrosine phosphatase-1B (2003), J. Biol. Chem., 278, 29009-29015.
[Yang 2003] Yang, J.; Liu, L.; He, D.; Song, X.; Liang, X.; Zhao, Z.J.; Zhou, G.W. Crystal structure of human protein-tyrosine phosphatase SHP-1 (2003), J. Biol. Chem., 278, 6516-6520.
[Qi 2002] Qi, Y.; Zhao, R.; Cao, H.; Sui, X.; Krantz, S.B.; Zhao, Z.J. Purification and characterization of protein tyrosine phosphatase PTP-MEG2 (2002), J. Cell. Biochem., 86, 79-89.
[Shim 2005] Shim, Y.S.; Kim, K.C.; Lee, K.A.; Shrestha, S.; Lee, K.H.; Kim, C.K.; Cho, H. Formylchromone derivatives as irreversible and selective inhibitors of human protein tyrosine phosphatase 1B. Kinetic and modeling studies (2005), Bioorg. Med. Chem., 13, 1325-1332.
[Zabolotny 2004] Zabolotny, J.M.; Haj, F.G.; Kim, Y.B.; Kim, H.J.; Shulman, G.I.; Kim, J.K.; Neel, B.G.; Kahn, B.B. Transgenic overexpression of protein-tyrosine phosphatase 1B in muscle causes insulin resistance, but overexpression with leukocyte antigen-related phosphatase does not additively impair insulin action (2004), J. Biol. Chem., 279, 24844-24851.
[Lin 2004] Lin, S.Y.; Raval, S.; Zhang, Z.; Deverill, M.; Siminovitch, K.A.; Branch, D.R.; Haimovich, B. The protein-tyrosine phosphatase SHP-1 regulates the phosphorylation of alpha-actinin (2004), J. Biol. Chem., 279, 25755-25764.
[Xu 2005] Xu, Y.; Tan, L.J.; Grachtchouk, V.; Voorhees, J.J.; Fisher, G.J. Receptor-type protein-tyrosine phosphatase-kappa regulates epidermal growth factor receptor function (2005), J. Biol. Chem., 280, 42694-42700.
[Wu 2006] Wu, J.; Katrekar, A.; Honigberg, L.A.; Smith, A.M.; Conn, M.T.; Tang, J.; Jeffery, D.; Mortara, K.; Sampang, J.; Williams, S.R.; Buggy, J.; Clark, J.M. Identification of substrates of human protein-tyrosine phosphatase PTPN22 (2006), J. Biol. Chem., 281, 11002-11010.
[Rouleau 2006] Rouleau, C.; Roy, A.; St Martin, T.; Dufault, M.R.; Boutin, P.; Liu, D.; Zhang, M.; Puorro-Radzwill, K.; Rulli, L.; Reczek, D.; Bagley, R.; Byrne, A.; Weber, W.; Roberts, B.; Klinger, K.; Brondyk, W.; Nacht, M.; Madden, S.; Burrier, R.; Shankara, S.; Teicher, B.A. Protein tyrosine phosphatase PRL-3 in malignant cells and endothelial cells: expression and function (2006), Mol. Cancer Ther., 5, 219-229.
[Eswaran 2006a] Eswaran, J.; Debreczeni, J.E.; Longman, E.; Barr, A.J.; Knapp, S. The crystal structure of human receptor protein tyrosine phosphatase kappa phosphatase domain 1 (2006), Protein Sci., 15, 1500-1505.
[Evdokimov 2006] Evdokimov, A.G.; Pokross, M.; Walter, R.; Mekel, M.; Cox, B.; Li, C.; Bechard, R.; Genbauffe, F.; Andrews, R.; Diven, C.; Howard, B.; Rastogi, V.; Gray, J.; Maier, M.; Peters, K.G. Engineering the catalytic domain of human protein tyrosine phosphatase beta for structure-based drug discovery (2006), Acta Crystallogr. Sect. D, 62, 1435-1445.
[Jeong 2006a] Jeong, D.G.; Cho, Y.H.; Yoon, T.S.; Kim, J.H.; Son, J.H.; Ryu, S.E.; Kim, S.J. Structure of human DSP18, a member of the dual-specificity protein tyrosine phosphatase family (2006), Acta Crystallogr. Sect. D, 62, 582-588.
[Eswaran 2006b] Eswaran, J.; von Kries, J.P.; Marsden, B.; Longman, E.; Debreczeni, J.E.; Ugochukwu, E.; Turnbull, A.; Lee, W.H.; Knapp, S.; Barr, A.J. Crystal structures and inhibitor identification for PTPN5, PTPRR and PTPN7: a family of human MAPK-specific protein tyrosine phosphatases (2006), Biochem. J., 395, 483-491.
[Rudolph 2007] Rudolph, J. Cdc25 phosphatases: structure, specificity, and mechanism (2007), Biochemistry, 46, 3595-3604.
[Forte 2008] Forte, E.; Orsatti, L.; Talamo, F.; Barbato, G.; De Francesco, R.; Tomei, L. Ezrin is a specific and direct target of protein tyrosine phosphatase PRL-3 (2008), Biochim. Biophys. Acta, 1783, 334-344.
[Ferreira 2006] Ferreira, C.V.; Justo, G.Z.; Souza, A.C.; Queiroz, K.C.; Zambuzzi, W.F.; Aoyama, H.; Peppelenbosch, M.P. Natural compounds as a source of protein tyrosine phosphatase inhibitors: application to the rational design of small-molecule derivatives (2006), Biochimie, 88, 1859-1873.
[Seiner 2007] Seiner, D.R.; LaButti, J.N.; Gates, K.S. Kinetics and mechanism of protein tyrosine phosphatase 1B inactivation by acrolein (2007), Chem. Res. Toxicol., 20, 1315-1320.
[Nascimento 2006] Nascimento, M.; Zhang, W.W.; Ghosh, A.; Houston, D.R.; Berghuis, A.M.; Olivier, M.; Matlashewski, G. Identification and characterization of a protein-tyrosine phosphatase in Leishmania: Involvement in virulence (2006), J. Biol. Chem., 281, 36257-36268.
[Picha 2007] Picha, K.M.; Patel, S.S.; Mandiyan, S.; Koehn, J.; Wennogle, L.P. The role of the C-terminal domain of protein tyrosine phosphatase-1B in phosphatase activity and substrate binding (2007), J. Biol. Chem., 282, 2911-2917.
[Jeong 2006b] Jeong, D.G.; Yoon, T.S.; Kim, J.H.; Shim, M.Y.; Jung, S.K.; Son, J.H.; Ryu, S.E.; Kim, S.J. Crystal structure of the catalytic domain of human MAP kinase phosphatase 5: structural insight into constitutively active phosphatase (2006), J. Mol. Biol., 360, 946-955.
[Chen 2007] Chen, Y.; Xu, Y.; Bao, Q.; Xing, Y.; Li, Z.; Lin, Z.; Stock, J.B.; Jeffrey, P.D.; Shi, Y. Structural and biochemical insights into the regulation of protein phosphatase 2A by small t antigen of SV40 (2007), Nat. Struct. Mol. Biol., 14, 527-534.
[Zhang 2007] Zhang, X.; Guo, A.; Yu, J.; Possemato, A.; Chen, Y.; Zheng, W.; Polakiewicz, R.D.; Kinzler, K.W.; Vogelstein, B.; Velculescu, V.E.; Wang, Z.J. Identification of STAT3 as a substrate of receptor protein tyrosine phosphatase T (2007), Proc. Natl. Acad. Sci. USA, 104, 4060-4064.
[Kim 2007] Kim, S.J.; Jeong, D.G.; Yoon, T.S.; Son, J.H.; Cho, S.K.; Ryu, S.E.; Kim, J.H. Crystal structure of human TMDP, a testis-specific dual specificity protein phosphatase: implications for substrate specificity (2007), Proteins, 66, 239-245.
[Korporaal 2009] Korporaal, S.J.; Koekman, C.A.; Verhoef, S.; van der Wal, D.E.; Bezemer, M.; Van Eck, M.; Akkerman, J.W. Downregulation of platelet responsiveness upon contact with LDL by the protein-tyrosine phosphatases SHP-1 and SHP-2 (2009), Arterioscler. Thromb. Vasc. Biol., 29, 372-379.
[Critton 2008] Critton, D.A.; Tortajada, A.; Stetson, G.; Peti, W.; Page, R. Structural basis of substrate recognition by hematopoietic tyrosine phosphatase (2008), Biochemistry, 47, 13336-13345.
[Zhang 2008a] Zhang, X.Y.; Chen, V.L.; Rosen, M.S.; Blair, E.R.; Lone, A.M.; Bishop, A.C. Allele-specific inhibition of divergent protein tyrosine phosphatases with a single small molecule (2008), Bioorg. Med. Chem., 16, 8090-8097.
[Zhang 2008b] Zhang, Y.N.; Zhang, W.; Hong, D.; Shi, L.; Shen, Q.; Li, J.Y.; Li, J.; Hu, L.H. Oleanolic acid and its derivatives: new inhibitor of protein tyrosine phosphatase 1B with cellular activities (2008), Bioorg. Med. Chem., 16, 8697-8705.
[Bhattacharya 2008] Bhattacharya, S.; Labutti, J.N.; Seiner, D.R.; Gates, K.S. Oxidative inactivation of protein tyrosine phosphatase 1B by organic hydroperoxides (2008), Bioorg. Med. Chem. Lett., 18, 5856-5859.
[Hendriks 2008] Hendriks, W.J.; Elson, A.; Harroch, S.; Stoker, A.W. Protein tyrosine phosphatases: functional inferences from mouse models and human diseases (2008), FEBS J., 275, 816-830.
[Tabernero 2008] Tabernero, L.; Aricescu, A.R.; Jones, E.Y.; Szedlacsek, S.E. Protein tyrosine phosphatases: structure-function relationships (2008), FEBS J., 275, 867-882.
[Xu 2008] Xu, D.; Qu, C.K. Protein tyrosine phosphatases in the JAK/STAT pathway (2008), Front. Biosci., 13, 4925-4932.
[Kakazu 2008] Kakazu, A.; Sharma, G.; Bazan, H.E. Association of protein tyrosine phosphatases (PTPs)-1B with c-Met receptor and modulation of corneal epithelial wound healing (2008), Invest. Ophthalmol. Vis. Sci., 49, 2927-2935.
[Carlucci 2008] Carlucci, A.; Gedressi, C.; Lignitto, L.; Nezi, L.; Villa-Moruzzi, E.; Avvedimento, E.V.; Gottesman, M.; Garbi, C.; Feliciello, A. Protein-tyrosine phosphatase PTPD1 regulates focal adhesion kinase autophosphorylation and cell migration (2008), J. Biol. Chem., 283, 10919-10929.
[Lawrence 2008] Lawrence, H.R.; Pireddu, R.; Chen, L.; Luo, Y.; Sung, S.S.; Szymanski, A.M.; Yip, M.L.; Guida, W.C.; Sebti, S.M.; Wu, J.; Lawrence, N.J. Inhibitors of Src homology-2 domain containing protein tyrosine phosphatase-2 (Shp2) based on oxindole scaffolds (2008), J. Med. Chem., 51, 4948-4956.
[Thuong 2008] Thuong, P.T.; Lee, C.H.; Dao, T.T.; Nguyen, P.H.; Kim, W.G.; Lee, S.J.; Oh, W.K. Triterpenoids from the leaves of Diospyros kaki (persimmon) and their inhibitory effects on protein tyrosine phosphatase 1B (2008), J. Nat. Prod., 71, 1775-1778.
[Allsup 2008] Allsup, D.; Harris, R.; Baker, P.; Cawley, J. Protein-tyrosine phosphatase activity maintains the viability of hairy cells and modulates their response to interferon-alpha (2008), Leuk. Lymphoma, 49, 2351-2358.
[Kunnumakkara 2009] Kunnumakkara, A.B.; Nair, A.S.; Sung, B.; Pandey, M.K.; Aggarwal, B.B. Boswellic acid blocks signal transducers and activators of transcription 3 signaling, proliferation, and survival of multiple myeloma via the protein tyrosine phosphatase SHP-1 (2009), Mol. Cancer Res., 7, 118-128.
[Chabot 2009] Chabot, C.; Spring, K.; Gratton, J.P.; Elchebly, M.; Royal, I. New role for the protein tyrosine phosphatase DEP-1 in Akt activation and endothelial cell survival (2009), Mol. Cell. Biol., 29, 241-253.
[Ishino 2008] Ishino, Y.; Zhu, C.; Harris, D.L.; Joyce, N.C. Protein tyrosine phosphatase-1B (PTP1B) helps regulate EGF-induced stimulation of S-phase entry in human corneal endothelial cells (2008), Mol. Vis., 14, 61-70.
[Choi 2009] Choi, J.Y.; Na, M.; Hyun Hwang, I.; Ho Lee, S.; Young Bae, E.; Yeon Kim, B.; Seog Ahn, J. Isolation of betulinic acid, its methyl ester and guaiane sesquiterpenoids with protein tyrosine phosphatase 1B inhibitory activity from the roots of Saussurea lappa C.B.Clarke (2009), Molecules, 14, 266-272.
[Gopishetty 2008] Gopishetty, B.; Ren, L.; Waller, T.M.; Wavreille, A.S.; Lopez, M.; Thakkar, A.; Zhu, J.; Pei, D. Synthesis of 3,5-difluorotyrosine-containing peptides: application in substrate profiling of protein tyrosine phosphatases (2008), Org. Lett., 10, 4605-4608.
[Kwon 2008] Kwon, J.H.; Chang, M.J.; Seo, H.W.; Lee, J.H.; Min, B.S.; Na, M.; Kim, J.C.; Woo, M.H.; Choi, J.S.; Lee, H.K.; Bae, K. Triterpenoids and a sterol from the stem-bark of Styrax japonica and their protein tyrosine phosphatase 1B inhibitory activities (2008), Phytother. Res., 22, 1303-1306.
[Hellmuth 2008] Hellmuth, K.; Grosskopf, S.; Lum, C.T.; Wuertele, M.; Roeder, N.; von Kries, J.P.; Rosario, M.; Rademann, J.; Birchmeier, W. Specific inhibitors of the protein tyrosine phosphatase Shp2 identified by high-throughput docking (2008), Proc. Natl. Acad. Sci. USA, 105, 7275-7280.
[Boivin 2008] Boivin, B.; Zhang, S.; Arbiser, J.L.; Zhang, Z.Y.; Tonks, N.K. A modified cysteinyl-labeling assay reveals reversible oxidation of protein tyrosine phosphatases in angiomyolipoma cells (2008), Proc. Natl. Acad. Sci. USA, 105, 9959-9964.
[Zhang 2008c] Zhang, X.Y.; Bishop, A.C. Engineered inhibitor sensitivity in the WPD loop of a protein tyrosine phosphatase (2008), Biochemistry, 47, 4491-4500.
[Yoon 2009] Yoon, G.; Lee, W.; Kim, S.N.; Cheon, S.H. Inhibitory effect of chalcones and their derivatives from Glycyrrhiza inflata on protein tyrosine phosphatase 1B (2009), Bioorg. Med. Chem. Lett., 19, 5155-5157.
[Seo 2009b] Seo, C.; Sohn, J.H.; Oh, H.; Kim, B.Y.; Ahn, J.S. Isolation of the protein tyrosine phosphatase 1B inhibitory metabolite from the marine-derived fungus Cosmospora sp. SF-5060 (2009), Bioorg. Med. Chem. Lett., 19, 6095-6097.
[Qiu 2009] Qiu, W.W.; Shen, Q.; Yang, F.; Wang, B.; Zou, H.; Li, J.Y.; Li, J.; Tang, J. Synthesis and biological evaluation of heterocyclic ring-substituted maslinic acid derivatives as novel inhibitors of protein tyrosine phosphatase 1B (2009), Bioorg. Med. Chem. Lett., 19, 6618-6622.
[Forghieri 2009] Forghieri, M.; Laggner, C.; Paoli, P.; Langer, T.; Manao, G.; Camici, G.; Bondioli, L.; Prati, F.; Costantino, L. Synthesis, activity and molecular modeling of a new series of chromones as low molecular weight protein tyrosine phosphatase inhibitors (2009), Bioorg. Med. Chem., 17, 2658-2672.
[Maccari 2009] Maccari, R.; Ottana, R.; Ciurleo, R.; Paoli, P.; Manao, G.; Camici, G.; Laggner, C.; Langer, T. Structure-based optimization of benzoic acids as inhibitors of protein tyrosine phosphatase 1B and low molecular weight protein tyrosine phosphatase (2009), ChemMedChem, 4, 957-962.
[Fukuda 2010] Fukuda, S.; Ohta, T.; Sakata, S.; Morinaga, H.; Ito, M.; Nakagawa, Y.; Tanaka, M.; Matsushita, M. Pharmacological profiles of a novel protein tyrosine phosphatase 1B inhibitor, JTT-551 (2010), Diabetes Obes. Metab., 12, 299-306.
[Jung 2010] Jung, S.K.; Jeong, D.G.; Chung, S.J.; Kim, J.H.; Park, B.C.; Tonks, N.K.; Ryu, S.E.; Kim, S.J. Crystal structure of ED-Eya2: insight into dual roles as a protein tyrosine phosphatase and a transcription factor (2010), FASEB J., 24, 560-569.
[Brandao 2010] Brandao, T.A.; Hengge, A.C.; Johnson, S.J. Insights into the reaction of protein tyrosine phosphatase 1B. Crystal structures for transition-state analogs of both catalytic steps (2010), J. Biol. Chem., 285, 15874-15883.
[Yuan 2009] Yuan, C.; Lu, L.; Gao, X.; Wu, Y.; Guo, M.; Li, Y.; Fu, X.; Zhu, M. Ternary oxovanadium(IV) complexes of ONO-donor Schiff base and polypyridyl derivatives as protein tyrosine phosphatase inhibitors: synthesis, characterization, and biological activities (2009), J. Biol. Inorg. Chem., 14, 841-851.
[Fang 2008] Fang, L.; Zhang, H.; Cui, W.; Ji, M. Studies of the mechanism of selectivity of protein tyrosine phosphatase 1B (PTP1B) bidentate inhibitors using molecular dynamics simulations and free energy calculations (2008), J. Chem. Inf. Model., 48, 2030-2041.
[Na 2009] Na, M.; Kim, B.Y.; Osada, H.; Ahn, J.S. Inhibition of protein tyrosine phosphatase 1B by lupeol and lupenone isolated from Sorbus commixta (2009), J. Enzyme Inhib. Med. Chem., 24, 1056-1059.
[Krishnamurthy 2008] Krishnamurthy, D.; Karver, M.R.; Fiorillo, E.; Orru, V.; Stanford, S.M.; Bottini, N.; Barrios, A.M. Gold(I)-mediated inhibition of protein tyrosine phosphatases: a detailed in vitro and cellular study (2008), J. Med. Chem., 51, 4790-4795.
[Price 2009] Price, K.A.; Caragounis, A.; Paterson, B.M.; Filiz, G.; Volitakis, I.; Masters, C.L.; Barnham, K.J.; Donnelly, P.S.; Crouch, P.J.; White, A.R. Sustained activation of glial cell epidermal growth factor receptor by bis(thiosemicarbazonato) metal complexes is associated with inhibition of protein tyrosine phosphatase activity (2009), J. Med. Chem., 52, 6606-6620.
[Xi 2008] Xi, G.; Shen, X.; Clemmons, D.R. p66shc negatively regulates insulin-like growth factor I signal transduction via inhibition of p52shc binding to Src homology 2 domain-containing protein tyrosine phosphatase substrate-1 leading to impaired growth factor receptor-bound protein-2 membrane (2008), Mol. Endocrinol., 22, 2162-2175.
[Bae 2009] Bae, D.; Camilli, T.C.; Chun, G.; Lal, M.; Wright, K.; OBrien, T.J.; Patierno, S.R.; Ceryak, S. Bypass of hexavalent chromium-induced growth arrest by a protein tyrosine phosphatase inhibitor: enhanced survival and mutagenesis (2009), Mutat. Res., 660, 40-46.
[Rodriguez-Ubreva 2010] Rodriguez-Ubreva, F.J.; Cariaga-Martinez, A.E.; Cortes, M.A.; Romero-De Pablos, M.; Ropero, S.; Lopez-Ruiz, P.; Colas, B. Knockdown of protein tyrosine phosphatase SHP-1 inhibits G1/S progression in prostate cancer cells through the regulation of components of the cell-cycle machinery (2010), Oncogene, 29, 345-355.
[Dao 2009] Dao, T.T.; Nguyen, P.H.; Thuong, P.T.; Kang, K.W.; Na, M.; Ndinteh, D.T.; Mbafor, J.T.; Oh, W.K. Pterocarpans with inhibitory effects on protein tyrosine phosphatase 1B from Erythrina lysistemon Hutch (2009), Phytochemistry, 70, 2053-2057.
[Zhao 2010] Zhao, Y.; Zhang, X.; Guda, K.; Lawrence, E.; Sun, Q.; Watanabe, T.; Iwakura, Y.; Asano, M.; Wei, L.; Yang, Z.; Zheng, W.; Dawson, D.; Willis, J.; Markowitz, S.D.; Satake, M.; Wang, Z. Identification and functional characterization of paxillin as a target of protein tyrosine phosphatase receptor T (2010), Proc. Natl. Acad. Sci. USA, 107, 2592-2597.
[Ren 2011] Ren, L.; Chen, X.; Luechapanichkul, R.; Selner, N.G.; Meyer, T.M.; Wavreille, A.S.; Chan, R.; Iorio, C.; Zhou, X.; Neel, B.G.; Pei, D. Substrate specificity of protein tyrosine phosphatases 1B, RPTPalpha, SHP-1, and SHP-2 (2011), Biochemistry, 50, 2339-2356.
[Chia 2010] Chia, J.Y.; Gajewski, J.E.; Xiao, Y.; Zhu, H.J.; Cheng, H.C. Unique biochemical properties of the protein tyrosine phosphatase activity of PTEN-demonstration of different active site structural requirements for phosphopeptide and phospholipid phosphatase activities of PTEN (2010), Biochim. Biophys. Acta, 1804, 1785-1795.
[Liu 2011] Liu, Z.; Lee, W.; Kim, S.N.; Yoon, G.; Cheon, S.H. Design, synthesis, and evaluation of bromo-retrochalcone derivatives as protein tyrosine phosphatase 1B inhibitors (2011), Bioorg. Med. Chem. Lett., 21, 3755-3758.
[Chen 2010] Chen, V.L.; Bishop, A.C. Chemical rescue of protein tyrosine phosphatase activity (2010), Chem. Commun. (Camb. ), 46, 637-639.
[Ferrari 2011] Ferrari, E.; Tinti, M.; Costa, S.; Corallino, S.; Nardozza, A.P.; Chatraryamontri, A.; Ceol, A.; Cesareni, G.; Castagnoli, L. Identification of new substrates of the protein-tyrosine phosphatase PTP1B by Bayesian integration of proteome evidence (2011), J. Biol. Chem., 286, 4173-4185.
[Wang 2011] Wang, W.; Liu, L.; Song, X.; Mo, Y.; Komma, C.; Bellamy, H.D.; Zhao, Z.J.; Zhou, G.W. Crystal structure of human protein tyrosine phosphatase SHP-1 in the open conformation (2011), J. Cell. Biochem., 112, 2062-2071.
[Harris 2013] Harris, L.K.; Frumm, S.M.; Bishop, A.C. A general assay for monitoring the activities of protein tyrosine phosphatases in living eukaryotic cells (2013), Anal. Biochem., 435, 99-105.
[Meng 2013] Meng, F.G.; Zhang, Z.Y. Redox regulation of protein tyrosine phosphatase activity by hydroxyl radical (2013), Biochim. Biophys. Acta, 1834, 464-469.
[He 2012] He, H.B.; Gao, L.X.; Deng, Q.F.; Ma, W.P.; Tang, C.L.; Qiu, W.W.; Tang, J.; Li, J.Y.; Li, J.; Yang, F. Synthesis and biological evaluation of 4,4-dimethyl lithocholic acid derivatives as novel inhibitors of protein tyrosine phosphatase 1B (2012), Bioorg. Med. Chem. Lett., 22, 7237-7242.
[Wang 2014] Wang, Z.; Liu, Z.; Lee, W.; Kim, S.N.; Yoon, G.; Cheon, S.H. Design, synthesis and docking study of 5-(substituted benzylidene)thiazolidine-2,4-dione derivatives as inhibitors of protein tyrosine phosphatase 1B (2014), Bioorg. Med. Chem. Lett., 24, 3337-3340.
[Zhi 2014] Zhi, Y.; Gao, L.X.; Jin, Y.; Tang, C.L.; Li, J.Y.; Li, J.; Long, Y.Q. 4-Quinolone-3-carboxylic acids as cell-permeable inhibitors of protein tyrosine phosphatase 1B (2014), Bioorg. Med. Chem., 22, 3670-3683.
[Bellomo 2014] Bellomo, E.; Massarotti, A.; Hogstrand, C.; Maret, W. Zinc ions modulate protein tyrosine phosphatase 1B activity (2014), Metallomics, 6, 1229-1239.
[Yin 2014] Yin, J.P.; Tang, C.L.; Gao, L.X.; Ma, W.P.; Li, J.Y.; Li, Y.; Li, J.; Nan, F.J. Design and synthesis of paracaseolide A analogues as selective protein tyrosine phosphatase 1B inhibitors (2014), Org. Biomol. Chem., 12, 3441-3445.
[Uddin 2014] Uddin, M.N.; Sharma, G.; Yang, J.L.; Choi, H.S.; Lim, S.I.; Kang, K.W.; Oh, W.K. Oleanane triterpenes as protein tyrosine phosphatase 1B (PTP1B) inhibitors from Camellia japonica (2014), Phytochemistry, 103, 99-106.
[Li 2014] Li, S.; Zhang, J.; Lu, S.; Huang, W.; Geng, L.; Shen, Q.; Zhang, J. The mechanism of allosteric inhibition of protein tyrosine phosphatase 1B (2014), PLoS ONE, 9, e97668.
[Bakke 2015] Bakke, J.; Haj, F.G. Protein-tyrosine phosphatase 1B substrates and metabolic regulation (2015), Semin. Cell Dev. Biol., 37, 58-65.
[Tanase 2010] Tanase, C.A. Histidine domain-protein tyrosine phosphatase interacts with Grb2 and GrpL (2010), PLoS ONE, 5, e14339.
[Lountos 2018] Lountos, G.; Kurussi, S.; Zhao, B.; Dyas, B.; Burke, T.J.; Ulrich, R.; Waugh, D. High-resolution crystal structures of the D1 and D2 domains of protein tyrosine phosphatase epsilon for structure-based drug design (2018), Acta Crystallogr. Sect. D, 74, 1015-1026 .
[Bishop 2016] Bishop, A.C. A missense methionine mutation augments catalytic activity but reduces thermal stability in two protein tyrosine phosphatases (2016), Biochem. Biophys. Res. Commun., 481, 153-158 .
[Srinivasan 2016] Srinivasan, B.; Marks, H.; Mitra, S.; Smalley, D.M.; Skolnick, J. Catalytic and substrate promiscuity distinct multiple chemistries catalysed by the phosphatase domain of receptor protein tyrosine phosphatase (2016), Biochem. J., 473, 2165-2177 .
[Hjortness 2018] Hjortness, M.; Riccardi, L.; Hongdusit, A.; Ruppe, A.; Zhao, M.; Kim, E.; Zwart, P.; Sankaran, B.; Arthanari, H.; Sousa, M.; De Vivo, M.; Fox, J. Abietane-type diterpenoids inhibit protein tyrosine phosphatases by stabilizing an inactive enzyme conformation (2018), Biochemistry, 57, 5886-5896 .
[Hengge 2015] Hengge, A.C. Kinetic isotope effects in the characterization of catalysis by protein tyrosine phosphatases (2015), Biochim. Biophys. Acta, 1854, 1768-1775 .
[Zhang 2018] Zhang, L.; Ge, Y.; Song, H.M.; Wang, Q.M.; Zhou, C.H. Design, synthesis of novel azolyl flavonoids and their protein tyrosine Phosphatase-1B inhibitory activities (2018), Bioorg. Chem., 80, 195-203 .
[Peti 2015] Peti, W.; Page, R. Strategies to make protein serine/threonine (PP1, calcineurin) and tyrosine phosphatases (PTP1B) druggable Achieving specificity by targeting substrate and regulatory protein interaction sites (2015), Bioorg. Med. Chem., 23, 2781-2785 .
[Korntner 2018] Korntner, S.; Pomorski, A.; Krezel, A.; Bishop, A.C. Optimized allosteric inhibition of engineered protein tyrosine phosphatases with an expanded palette of biarsenical small molecules (2018), Bioorg. Med. Chem., 26, 2610-2620 .
[Ge 2016] Ge, L.; Li, K.S.; Li, M.M.; Xiao, P.; Hou, X.B.; Chen, X.; Liu, H.D.; Lin, A.; Yu, X.; Ren, G.J.; Fang, H.; Sun, J.P. Identification of a benzo imidazole thiazole derivative as the specific irreversible inhibitor of protein tyrosine phosphatase (2016), Bioorg. Med. Chem. Lett., 26, 4795-4798 .
[Guerra 2016] Guerra, L.L.; Faccinetti, N.I.; Trabucchi, A.; Rovitto, B.D.; Sabljic, A.V.; Poskus, E.; Iacono, R.F.; Valdez, S.N. Novel prokaryotic expression of thioredoxin-fused insulinoma associated protein tyrosine phosphatase 2 (IA-2), its characterization and immunodiagnostic application (2016), BMC Biotechnol., 16, 84 .
[Abdjul 2018] Abdjul, D.B.; Yamazaki, H.; Kanno, S.I.; Kirikoshi, R.; Tomizawa, A.; Takahashi, O.; Maarisit, W.; Losung, F.; Rotinsulu, H.; Wewengkang, D.S.; Sumilat, D.A.; Kapojos, M.M.; Namikoshi, M. Absolute structures of wedelolide derivatives and structure-activity relationships of protein tyrosine phosphatase 1B inhibitory ent-kaurene diterpenes from aerial parts of Wedelia spp. collected in Indonesia and Japan (2018), Chem. Pharm. Bull., 66, 682-687 .
[Ottana 2017] Ottana, R.; Paoli, P.; Nass, A.; Lori, G.; Cardile, V.; Adornato, I.; Rotondo, A.; Graziano, A.C.E.; Wolber, G.; Maccari, R. Discovery of 4-[(5-arylidene-4-oxothiazolidin-3-yl)methyl]benzoic acid derivatives active as novel potent allosteric inhibitors of protein tyrosine phosphatase 1B in silico studies and in vitro evaluation as insulinomimetic and anti-inflammatory agents (2017), Eur. J. Med. Chem., 127, 840-858 .
[Li 2018] Li, H.; Yang, D.; Ning, S.; Xu, Y.; Yang, F.; Yin, R.; Feng, T.; Han, S.; Guo, L.; Zhang, P.; Qu, W.; Guo, R.; Song, C.; Xiao, P.; Zhou, C.; Xu, Z.; Sun, J.P.; Yu, X. Switching of the substrate specificity of protein tyrosine phosphatase N12 by cyclin-dependent kinase 2 phosphorylation orchestrating 2 oncogenic pathways (2018), FASEB J., 32, 73-82 .
[Hon 2017] Hon, J.; Hwang, M.S.; Charnetzki, M.A.; Rashed, I.J.; Brady, P.B.; Quillin, S.; Makinen, M.W. Kinetic characterization of the inhibition of protein tyrosine phosphatase-1B by vanadyl (VO2+) chelates (2017), J. Biol. Inorg. Chem., 22, 1267-1279 .
[Sarabia-Sanchez 2017] Sarabia-Sanchez, M.J.; Trejo-Soto, P.J.; Velazquez-Lopez, J.M.; Carvente-Garcia, C.; Castillo, R.; Hernandez-Campos, A.; Avitia-Dominguez, C.; Enriquez-Mendiola, D.; Sierra-Campos, E.; Valdez-Solana, M.; Salas-Pacheco, J.M.; Tellez-Valencia, A. Novel mixed-type inhibitors of protein tyrosine phosphatase 1B. Kinetic and computational studies (2017), Molecules, 22, 2262-2278 .
[Jiang 2015] Jiang, H.; Sui, Y.; Cui, Y.; Lin, P.; Li, W.; Xing, S.; Wang, D.; Hu, M.; Fu, X. Expression, purification, and characterization of human osteoclastic protein-tyrosine phosphatase catalytic domain in Escherichia coli (2015), Protein Expr. Purif., 107, 7-12 .
[Parker 2015] Parker, E.J. The molecular basis for the substrate specificity of protein tyrosine phosphatase PTPN3 (2015), Structure, 23, 608-609 .
[Chen 2015] Chen, K.E.; Li, M.Y.; Chou, C.C.; Ho, M.R.; Chen, G.C.; Meng, T.C.; Wang, A.H. Substrate specificity and plasticity of FERM-containing protein tyrosine phosphatases (2015), Structure, 23, 653-664 .